Mutation-inactivated FGF17 to RAS-ERK signaling pathway
KEGG network element N00877, Homo sapiens
Type: Variant

Definition:
FGF17* // FGFR1 -> GRB2 -> SOS -> RAS -> RAF -> MEK -> ERK

Steps:
Step 1: FGF17* has lost its interaction with FGFR1.
Step 2: FGFR1 activates GRB2.
Step 3: GRB2 activates SOS (SOS1, SOS2).
Step 4: SOS activates RAS (HRAS, KRAS, NRAS).
Step 5: RAS activates RAF (ARAF, BRAF, RAF1).
Step 6: RAF activates MEK (MAP2K1, MAP2K2).
Step 7: MEK activates ERK (MAPK1, MAPK3).

Variants:
  8822v1 (FGF17*)  FGF17 mutation

Genes:
  FGF17; fibroblast growth factor 17 (GeneID 8822)
  FGFR1; fibroblast growth factor receptor 1 (GeneID 2260)
  GRB2; growth factor receptor bound protein 2 (GeneID 2885)
  SOS1; SOS Ras/Rac guanine nucleotide exchange factor 1 (GeneID 6654)
  SOS2; SOS Ras/Rho guanine nucleotide exchange factor 2 (GeneID 6655)
  HRAS; HRas proto-oncogene, GTPase (GeneID 3265)
  KRAS; KRAS proto-oncogene, GTPase (GeneID 3845)
  NRAS; NRAS proto-oncogene, GTPase (GeneID 4893)
  ARAF; A-Raf proto-oncogene, serine/threonine kinase (GeneID 369)
  BRAF; B-Raf proto-oncogene, serine/threonine kinase (GeneID 673)
  RAF1; Raf-1 proto-oncogene, serine/threonine kinase (GeneID 5894)
  MAP2K1; mitogen-activated protein kinase kinase 1 (GeneID 5604)
  MAP2K2; mitogen-activated protein kinase kinase 2 (GeneID 5605)
  MAPK1; mitogen-activated protein kinase 1 (GeneID 5594)
  MAPK3; mitogen-activated protein kinase 3 (GeneID 5595)

Network maps:
  Hypogonadotropic hypogonadism (nt06361)

Diseases:
  Hypogonadotropic hypogonadism (H00255)

References:
  Miraoui H et al. Mutations in FGF17, IL17RD, DUSP6, SPRY4, and FLRT3 are identified in individuals with congenital hypogonadotropic hypogonadism. Am J Hum Genet 92:725-43 (2013) doi:10.1016/j.ajhg.2013.04.008
